Reaction: S-Adenosyl-L-methionine + GpppA <-> S-Adenosyl-L-homocysteine + m7GpppA (SABIO-RK)

Encephalitozoon cuniculi: mRNA (guanine-N7-)-methyltransferase (EC 2.1.1.56), ABD1 (Q8SR66). Source: Encephalitozoon cuniculi mRNA cap (guanine N-7) methyltransferase: methyl acceptor specificity, inhibition BY S-adenosylmethionine analogs, and structure-guided mutational analysis (PMID 15760890).
  S-Adenosyl-L-methionine + GpppA => m7GpppA + S-Adenosyl-L-homocysteine; rate law Michaelis-Menten; recombinant; pH 7.5, 37 °C; concentration(S-Adenosyl-L-methionine) 5.4e-06 M, concentration(unknown compound) 2.5e-06 M, concentration(GpppA) 0 to 0.0012 M, Km(GpppA) 0.0001 M